3 reactions in ModelSEED biochemistry, ordered through shared intermediates.

1. NAD + L-Threonine <=> NADH + H+ + L-2-Amino-acetoacetate
  L-threonine:NAD+ oxidoreductase, rxn01068; EC 1.1.1.103; dG'0 8.7 +/- 0.7 kcal/mol (eQuilibrator)
2. H+ + L-2-Amino-acetoacetate => CO2 + Aminoacetone
  R03758, rxn02666; dG'0 -3.1 +/- 0.9 kcal/mol (Group contribution)
3. H2O + O2 + Aminoacetone => NH3 + H2O2 + 2-Oxopropanal
  aminoacetone:oxygen oxidoreductase(deaminating), rxn01833; EC 1.4.3.21, 1.4.3.4; dG'0 -21.6 +/- 0.9 kcal/mol (Group contribution)

Name of this MetaCyc pathway: L-threonine degradation III (to methylglyoxal)
Classes: L-threonine Degradation; Proteinogenic Amino Acid Degradation; Amino Acid Degradation; Degradation/Utilization/Assimilation
Contained in: superpathway of L-threonine metabolism